Pathway: selenocysteinyl-tRNA(Sec) biosynthesis
Organism: Bifidobacterium longum subsp. infantis (strain ATCC 15697 / DSM 20088 / JCM 1222 / NCTC 11817 / S12)

Class: Aminoacyl-tRNA biosynthesis

Sub-pathway: L-seryl-tRNA(Sec) from L-serine and tRNA(Sec)
Step 1 of 1: Serine--tRNA ligase, gene serS (Blon_2178), UniProt B7GN83, EC 6.1.1.11
  tRNA(Ser) + L-serine + ATP = L-seryl-tRNA(Ser) + AMP + diphosphate + H(+) [RHEA:12292]
  tRNA(Sec) + L-serine + ATP = L-seryl-tRNA(Sec) + AMP + diphosphate + H(+) [RHEA:42580]
  Location: Cytoplasm
  Evidence for the pathway: by sequence model
